A drug

[Properties]
  Formula: C20H13ClF3N5O3S
  Exact mass: 495.0380
  Mol weight: 495.86

[Efficacy]
  Anti-inflammatory, C-C chemokine receptor antagonist

[Targets]
  CCR2 (CD192)

[Pathways of the targets]
  Cytokine-cytokine receptor interaction (hsa04060)
  Chemokine signaling pathway (hsa04062)

This drug is Ilacirnon (USAN).
KEGG drug D11997

[Classification]
  Target-based classification of drugs > Cytokines and receptors > Cytokine receptors > Chemokine receptors > CCR2 (CD192)

[Comment]
  Treatment of renal diseases including focal segmental glomerulosclerosis and diabetic nephropathy
  Chemical structure group: DG03147

[Cross-references]
  CAS: 1100318-47-5
  PubChem: 497620410
